Kinetic measurements of one enzymatic reaction
Avena sativa: vitexin 2''-O-rhamnoside 7-O-methyltransferase (EC 2.1.1.153). Source: Purification, characterization, and kinetic mechanism of S-adenosyl-L-methionine: vitexin 2''-O-rhamnoside 7-O-methyltransferase of Avena sativa L (PMID 6705789).
  - forward direction; tissue primary leaf; rate law Iso Theorell-Chance; pH 7.5, 30 °C; concentration(unknown compound) 10 mg/ml, concentration(Vitexin 2''-O-beta-L-rhamnoside) 0 to 0.001 M, Kd(S-Adenosyl-L-methionine) 1.7e-05 ± 3.06e-06 M, Km(S-Adenosyl-L-methionine) 1.6e-06 ± 2.5e-07 M, concentration(S-Adenosyl-L-methionine) 0 to 8.3e-06 M, Km(Vitexin 2''-O-beta-L-rhamnoside) 1.516e-05 ± 1.9e-06 M
  - forward direction; tissue primary leaf; rate law Noncompetitive product inhibition; pH 7.5, 30 °C; concentration(unknown compound) 10 mg/ml, concentration(S-Adenosyl-L-homocysteine) 0 to 8e-06 M, Ki(S-Adenosyl-L-homocysteine) 9.8e-06 ± 3.8e-07 M, concentration(Vitexin 2''-O-beta-L-rhamnoside) 3.75e-05 M, concentration(S-Adenosyl-L-methionine) 4.2e-06 to 1.67e-05 M, Ki(S-Adenosyl-L-homocysteine) 2.5e-06 ± 1.3e-07 M, Km(S-Adenosyl-L-methionine) 1.6e-06 ± 2.5e-07 M
  - forward direction; tissue primary leaf; rate law Noncompetitive product inhibition; pH 7.5, 30 °C; concentration(7-O-Methylvitexin 2''-O-beta-L-rhamnoside) 0 to 0.0006 M, concentration(S-Adenosyl-L-methionine) 4.2e-06 to 1.67e-05 M, concentration(unknown compound) 10 mg/ml, Km(S-Adenosyl-L-methionine) 1.6e-06 ± 2.5e-07 M, concentration(Vitexin 2''-O-beta-L-rhamnoside) 3.75e-05 M, Ki(7-O-Methylvitexin 2''-O-beta-L-rhamnoside) 0.000992 ± 0.000324 M, Ki(7-O-Methylvitexin 2''-O-beta-L-rhamnoside) 0.000979 ± 0.000193 M
  - forward direction; tissue primary leaf; rate law Noncompetitive product inhibition; pH 7.5, 30 °C; Ki(S-Adenosyl-L-homocysteine) 8.53e-06 ± 6.5e-07 M, concentration(unknown compound) 10 mg/ml, Ki(S-Adenosyl-L-homocysteine) 9.6e-07 ± 6.3e-07 M, concentration(S-Adenosyl-L-homocysteine) 0 to 8e-06 M, Km(S-Adenosyl-L-methionine) 1.6e-06 ± 2.5e-07 M, concentration(S-Adenosyl-L-methionine) 4.2e-06 to 1.67e-05 M, concentration(Vitexin 2''-O-beta-L-rhamnoside) 0.0009 M
  - forward direction; tissue primary leaf; rate law Noncompetitive product inhibition; pH 7.5, 30 °C; concentration(Vitexin 2''-O-beta-L-rhamnoside) 3.7e-06 to 0.00045 M, concentration(S-Adenosyl-L-homocysteine) 0 to 8e-06 M, Ki(S-Adenosyl-L-homocysteine) 1.93e-05 ± 9.8e-07 M, Ki(S-Adenosyl-L-homocysteine) 3.3e-06 ± 3.7e-07 M, concentration(S-Adenosyl-L-methionine) 1.042e-05 M, concentration(unknown compound) 10 mg/ml, Km(Vitexin 2''-O-beta-L-rhamnoside) 1.516e-05 ± 1.9e-06 M
  - forward direction; tissue primary leaf; rate law Competitive product inhibition; pH 7.5, 30 °C; Ki(7-O-Methylvitexin 2''-O-beta-L-rhamnoside) 0.000265 ± 6.1e-05 M, Km(Vitexin 2''-O-beta-L-rhamnoside) 1.516e-05 ± 1.9e-06 M, concentration(Vitexin 2''-O-beta-L-rhamnoside) 3.7e-06 to 0.00045 M, concentration(7-O-Methylvitexin 2''-O-beta-L-rhamnoside) 0 to 0.0006 M, concentration(S-Adenosyl-L-methionine) 1.042e-05 M, concentration(unknown compound) 10 mg/ml
  - forward direction; tissue primary leaf; rate law Noncompetitive product inhibition; pH 7.5, 30 °C; Km(Vitexin 2''-O-beta-L-rhamnoside) 1.516e-05 ± 1.9e-06 M, Ki(S-Adenosyl-L-homocysteine) 4.38e-06 ± 9.1e-07 M, concentration(unknown compound) 10 mg/ml, concentration(Vitexin 2''-O-beta-L-rhamnoside) 3.7e-06 to 0.00045 M, concentration(S-Adenosyl-L-homocysteine) 0 to 8e-06 M, Ki(S-Adenosyl-L-homocysteine) 0.000102 ± 1.01e-05 M, concentration(S-Adenosyl-L-methionine) 0.0001366 M
  - forward direction; tissue primary leaf; rate law Competitive product inhibition; pH 7.5, 30 °C; Km(Vitexin 2''-O-beta-L-rhamnoside) 1.516e-05 ± 1.9e-06 M, concentration(Vitexin 2''-O-beta-L-rhamnoside) 3.7e-06 to 0.00045 M, concentration(unknown compound) 10 mg/ml, Ki(7-O-Methylvitexin 2''-O-beta-L-rhamnoside) 0.000302 ± 4.6e-05 M, concentration(S-Adenosyl-L-methionine) 0.0001366 M, concentration(7-O-Methylvitexin 2''-O-beta-L-rhamnoside) 0 to 0.0006 M
  - forward direction; tissue primary leaf; inhibited by Vitexin; rate law Competitive inhibition; pH 7.5, 30 °C; Ki(Vitexin) 0.000115 M, concentration(Vitexin 2''-O-beta-L-rhamnoside) 0 to 0.001 M, Km(Vitexin 2''-O-beta-L-rhamnoside) 1.516e-05 ± 1.9e-06 M, concentration(unknown compound) 10 mg/ml, concentration(S-Adenosyl-L-methionine) 8.3e-06 M
  - forward direction; tissue primary leaf; inhibited by 7-O-Methylvitexin; rate law Competitive inhibition; pH 7.5, 30 °C; concentration(unknown compound) 10 mg/ml, Km(Vitexin 2''-O-beta-L-rhamnoside) 1.516e-05 ± 1.9e-06 M, Ki(7-O-Methylvitexin) 0.0012 M, concentration(S-Adenosyl-L-methionine) 8.3e-06 M, concentration(Vitexin 2''-O-beta-L-rhamnoside) 0 to 0.001 M

Reaction: S-Adenosyl-L-methionine + Vitexin 2''-O-beta-L-rhamnoside <-> S-Adenosyl-L-homocysteine + 7-O-Methylvitexin 2''-O-beta-L-rhamnoside (SABIO-RK)
Pathways: Flavone and flavonol biosynthesis
KEGG Reaction: R06824
MetaNetX Reaction: MNXR149695
Rhea Reaction: 11435
MetaCyc Reaction: RXN-4981